# ZNF875
Organism: Homo sapiens
Identifier: P10072
Protein name: Zinc finger protein 875

Regulation collected from pathway and interaction resources:
E2F4 (Transcription factor E2F4) regulates transcription of ZNF875 [HTRIdb; PMID 17531812]
Transcription factors without a cited paper, each regulates transcription of ZNF875: STAT1 [KEGG, PAZAR, DoRothEA confidence A]

Intercellular roles and location: intracellular